Pathway figure: Activation of signaling pathways in respiratory epithelial cells upon viral infection
Paper: Emerging Regulatory Roles of Dual-Specificity Phosphatases in Inflammatory Airway Disease. Grace C. A. Manley, et al. Int J Mol Sci. 2019 Feb;20(3):678. PMC6387402, F1
Automatic matches of the figure's words to Homo sapiens gene names (unchecked): TLR4, IFNAR1, IFNAR2, TLR2, MYD88, TYK2, JAK1, TLR3, TLR8, TLR7, MAVS, STAT1, STAT2, TRAF6, TRAF3, IRF3, IRF9

Caption: Activation of signaling pathways in respiratory epithelial cells upon viral infection. PRRs detect viral infection of the cell: TLRs 2 and 4 can bind components of the viral surface, TLR3 binds dsRNA, TLR7/8 bind ssRNA, and the RLRs bind dsRNA or 5′-triphosphorylated ssRNA. Adaptor proteins MyD88, TRIF, and MAVS mediate the activation of signaling pathways, including the MAPK pathways. The MAPKs translocate into the nucleus where they activate transcription factors, leading to the transcription of genes for inflammatory cytokines. TRIF and MAVS signaling activates IRF3, leading to interferon production. The MAPK pathways can also activate IRF3. Inflammatory cytokines and interferons are released by the cell and act upon surrounding cells. IFN binds to the IFN receptor complex IFNAR1/2, activating the JAK/STAT pathway. JAK1 and Tyk2 phosphorylate STAT1 and STAT2 which dimerize, translocate to the nucleus and bind IRF9, forming ISGF3, which induces transcription of interferon stimulated genes (ISGs).
